EC 5.1.3.8: N-acylglucosamine 2-epimerase

Reaction catalysed:
- an N-acyl-D-glucosamine = an N-acyl-D-mannosamine
Other names: GlcNAc 2-epimerase; N-acetyl-D-glucosamine 2-epimerase
Comments:
- Requires catalytic amounts of ATP.
Class: Isomerases (EC 5.-.-.-) > Racemases and epimerases (EC 5.1.-.-) > Acting on carbohydrates and derivatives (EC 5.1.3.-)
Rhea reactions: an N-acyl-D-glucosamine = an N-acyl-D-mannosamine (RHEA:19033)
Pathways recorded on its proteins:
- Amino-sugar metabolism; N-acetylneuraminate degradation (6)

Swiss-Prot proteins (6 in 6 organisms):
- Bos taurus (Bovine): RENBP (Q2KIS1)
- Canis lupus familiaris (Dog) (Canis familiaris): RENBP (O18921)
- Homo sapiens (Human): RENBP (P51606)
- Mus musculus (Mouse): Renbp (P82343)
- Rattus norvegicus (Rat): Renbp (P51607)
- Sus scrofa (Pig): RENBP (P17560)
